Pathway figure: EGF signaling promotes the lineage conversion of astrocytes into oligodendrocytes
Paper: EGF signaling promotes the lineage conversion of astrocytes into oligodendrocytes. Xinyu Liu, et al. Mol Med. 2022;28:50. PMC9066914, F6
Candidate Homo sapiens genes, from OCR of the figure and alias matching: EGF, SOX10, APC, EGFR, OLIG2

Caption: Proposed model of synergistic induction of transdifferentiation from astrocytes to oligodendrocytes by EGF and Sox10. EGF binds to EGFR to activate the downstream Erk pathway, thereby up-regulating the expression of oligodendrogenic genes, meanwhile, forced expression of Sox10 in astrocytes also promotes Olig2 expression and facilitates astrocyte reprogramming to iOPCs via APCs
